Aspartame
Rattus norvegicus, Comparative Toxicogenomics Database, MeSH D001218

Aspartame results in increased activity of protein:
- Cyp1a1, Cyp1a2, Cyp2b2, Cyp3a62 (PMID 16937917)

Aspartame results in decreased expression of protein:
- Lep, Npy (PMID 11890951)

Aspartame metabolite results in decreased activity of protein:
- Ache (PMID 17580119)

Interactions in context:
- [Aspartame co-treated with Methotrexate] results in increased expression of BAX mRNA (PMID 25009784)
- [Aspartame co-treated with Methotrexate] results in increased expression of BAX protein (PMID 25009784)
- [Aspartame co-treated with Methotrexate] results in decreased expression of BCL2 mRNA (PMID 25009784)
- [Aspartame co-treated with Methotrexate] results in decreased expression of BCL2 protein (PMID 25009784)
- [Aspartame co-treated with Methotrexate] results in increased expression of CASP3 mRNA (PMID 25009784)
- [Aspartame co-treated with Methotrexate] results in increased expression of CASP3 protein modified form (PMID 25009784)
- [Aspartame co-treated with Methotrexate] results in increased activity of CAT protein (PMID 25009784)
- Aspartame results in increased expression of and results in increased activity of CYP2B1 protein (PMID 16937917)
- Aspartame results in increased expression of and results in increased activity of CYP2E1 protein (PMID 16937917)
- [Aspartame co-treated with Methotrexate] results in decreased activity of GSR protein (PMID 25009784)

Effects on cell and tissue processes:
- [Aspartame co-treated with Methotrexate] results in increased glutathione derivative biosynthetic process, in Neocortex (PMID 25009784)
- [Aspartame co-treated with Methotrexate] results in increased glutathione derivative biosynthetic process, in Cerebellum (PMID 25009784)
- [Aspartame co-treated with Methotrexate] results in increased glutathione derivative biosynthetic process, in Mesencephalon (PMID 25009784)
- [Aspartame co-treated with Methotrexate] results in increased glutathione derivative biosynthetic process, in Pons (PMID 25009784)
- [Aspartame co-treated with Methotrexate] results in increased glutathione derivative biosynthetic process, in Hippocampus (PMID 25009784)
- [Aspartame co-treated with Methotrexate] results in increased glutathione derivative biosynthetic process, in Hypothalamus (PMID 25009784)
- [Aspartame co-treated with Methotrexate] results in increased glutathione metabolic process, in Neocortex (PMID 25009784)
- [Aspartame co-treated with Methotrexate] results in increased glutathione metabolic process, in Cerebellum (PMID 25009784)
- [Aspartame co-treated with Methotrexate] results in increased glutathione metabolic process, in Mesencephalon (PMID 25009784)
- [Aspartame co-treated with Methotrexate] results in increased glutathione metabolic process, in Pons (PMID 25009784)
- [Aspartame co-treated with Methotrexate] results in increased glutathione metabolic process, in Hippocampus (PMID 25009784)
- [Aspartame co-treated with Methotrexate] results in increased glutathione metabolic process, in Hypothalamus (PMID 25009784)
- [[Aspartame co-treated with Methotrexate] results in increased glutathione metabolic process] which results in decreased abundance of Glutathione, in Neocortex (PMID 25009784)
- [[Aspartame co-treated with Methotrexate] results in increased glutathione metabolic process] which results in decreased abundance of Glutathione, in Cerebellum (PMID 25009784)
- [[Aspartame co-treated with Methotrexate] results in increased glutathione metabolic process] which results in decreased abundance of Glutathione, in Mesencephalon (PMID 25009784)
- [[Aspartame co-treated with Methotrexate] results in increased glutathione metabolic process] which results in decreased abundance of Glutathione, in Pons (PMID 25009784)
- [[Aspartame co-treated with Methotrexate] results in increased glutathione metabolic process] which results in decreased abundance of Glutathione, in Hippocampus (PMID 25009784)
- [[Aspartame co-treated with Methotrexate] results in increased glutathione metabolic process] which results in decreased abundance of Glutathione, in Hypothalamus (PMID 25009784)
- [Aspartame co-treated with Methotrexate] results in increased lipid oxidation, in Neocortex (PMID 25009784)
- [Aspartame co-treated with Methotrexate] results in increased lipid oxidation, in Cerebellum (PMID 25009784)
- [Aspartame co-treated with Methotrexate] results in increased lipid oxidation, in Mesencephalon (PMID 25009784)
- [Aspartame co-treated with Methotrexate] results in increased lipid oxidation, in Pons (PMID 25009784)
- [Aspartame co-treated with Methotrexate] results in increased lipid oxidation, in Hippocampus (PMID 25009784)
- [Aspartame co-treated with Methotrexate] results in increased lipid oxidation, in Hypothalamus (PMID 25009784)
- [Aspartame co-treated with Methotrexate] results in increased methanol biosynthetic process, in Blood (PMID 25009784)
- [Aspartame co-treated with Methotrexate] results in increased positive regulation of glutathione peroxidase activity, in Neocortex (PMID 25009784)
- [Aspartame co-treated with Methotrexate] results in increased positive regulation of glutathione peroxidase activity, in Cerebellum (PMID 25009784)
- [Aspartame co-treated with Methotrexate] results in increased positive regulation of glutathione peroxidase activity, in Mesencephalon (PMID 25009784)
- [Aspartame co-treated with Methotrexate] results in increased positive regulation of glutathione peroxidase activity, in Pons (PMID 25009784)
- [Aspartame co-treated with Methotrexate] results in increased positive regulation of glutathione peroxidase activity, in Hippocampus (PMID 25009784)
- [Aspartame co-treated with Methotrexate] results in increased positive regulation of glutathione peroxidase activity, in Hypothalamus (PMID 25009784)
- [Aspartame co-treated with Methotrexate] results in increased positive regulation of superoxide dismutase activity, in Neocortex (PMID 25009784)
- [Aspartame co-treated with Methotrexate] results in increased positive regulation of superoxide dismutase activity, in Cerebellum (PMID 25009784)
- [Aspartame co-treated with Methotrexate] results in increased positive regulation of superoxide dismutase activity, in Mesencephalon (PMID 25009784)
- [Aspartame co-treated with Methotrexate] results in increased positive regulation of superoxide dismutase activity, in Pons (PMID 25009784)
- [Aspartame co-treated with Methotrexate] results in increased positive regulation of superoxide dismutase activity, in Hippocampus (PMID 25009784)
- [Aspartame co-treated with Methotrexate] results in increased positive regulation of superoxide dismutase activity, in Hypothalamus (PMID 25009784)
- [Aspartame co-treated with Methotrexate] results in increased protein oxidation, in Neocortex (PMID 25009784)
- [Aspartame co-treated with Methotrexate] results in increased protein oxidation, in Cerebellum (PMID 25009784)
- [Aspartame co-treated with Methotrexate] results in increased protein oxidation, in Mesencephalon (PMID 25009784)
- [Aspartame co-treated with Methotrexate] results in increased protein oxidation, in Pons (PMID 25009784)
- [Aspartame co-treated with Methotrexate] results in increased protein oxidation, in Hippocampus (PMID 25009784)
- [Aspartame co-treated with Methotrexate] results in increased protein oxidation, in Hypothalamus (PMID 25009784)
